Caption: Overview of Notch signaling. A, Notch signaling occurs between neighboring cells, in which interactions on the cell surface between a Notch receptor and a DSL ligand result in cleavage of Notch and release of its intracellular domain (NICD), which subsequently transits to the nucleus. B, in the absence of a Notch signal, CSL can bind corepressors, such as RITA, to repress transcription from Notch target genes. RITA binding to CSL can also cause CSL to be exported out of the nucleus. Upon activation of the Notch signaling pathway, NICD and MAM (Mastermind) form a ternary complex with CSL that activates transcription from Notch target genes. C, structure of the CSL·NICD·MAM ternary complex bound to DNA (PDB entry 2FO1). The structural core of CSL is composed of three domains (NTD, BTD, and CTD), which are colored cyan, green, and orange, respectively. A β-strand that makes hydrogen-bonding interactions with all three domains is colored magenta. The RAM and ANK domains of NICD are colored red and yellow, respectively. MAM and DNA are colored gray. D, domain schematics are colored similarly to the structure.
Paper: Structure-function analysis of RBP-J-interacting and tubulin-associated (RITA) reveals regions critical for repression of Notch target genes. Nassif Tabaja, et al. J Biol Chem. 2017 Jun 23;292(25):10549-10563. PMC5481562, F1
Pathway figure: Notch signaling
